Regulator: hsa-miR-410-3p
Type: microRNA
Organism: Homo sapiens
Identifier: URS000047E765_9606

Targets:
hsa-miR-410-3p (microRNA) destabilizes AGTR1 by post transcriptional regulation. PMID 25646808
hsa-miR-410-3p (microRNA) represses the expression of AGTR1 by post transcriptional regulation. PMID 25646808